Organism: Methanoregula boonei (strain DSM 21154 / JCM 14090 / 6A8)

Sub-pathway: (S)-dihydroorotate from bicarbonate
Step 1 of 3: Carbamoyl phosphate synthase large chain, gene carB (Mboo_0834), UniProt A7I6J1, EC 6.3.4.16, 6.3.5.5
  hydrogencarbonate + L-glutamine + 2 ATP + H2O = carbamoyl phosphate + L-glutamate + 2 ADP + phosphate + 2 H(+) [RHEA:18633]
  hydrogencarbonate + NH4(+) + 2 ATP = carbamoyl phosphate + 2 ADP + phosphate + 2 H(+) [RHEA:18029]
  Cofactors: Mg(2+), Mn(2+)
  Evidence for the pathway: by sequence model

Pathway: UMP biosynthesis via de novo pathway (pyrimidine metabolism) in Methanoregula boonei (strain DSM 21154 / JCM 14090 / 6A8).
